RHEA:67588: a 5'-end FAD-phospho-ribonucleoside in mRNA + H2O = a 5'-end phospho-adenosine-phospho-ribonucleoside in mRNA + FMN + 2 H(+)

Left side:
- a 5'-end FAD-phospho-ribonucleoside in mRNA: GENERIC:17275; reactive part 5'-FAD-phosphoribonucleoside residue (CHEBI:172372)
- H2O [water]: CHEBI:15377; formula H2O, charge 0; SMILES O
Right side:
- a 5'-end phospho-adenosine-phospho-ribonucleoside in mRNA: GENERIC:15719; reactive part 5'-end phospho-adenosine-phospho-ribonucleoside residue (CHEBI:144051)
- FMN [FMN(3−)]: CHEBI:58210; formula C17H18N4O9P, charge -3; SMILES Cc1cc2nc3c(=O)[n-]c(=O)nc-3n(C[C@H](O)[C@H](O)[C@H](O)COP(=O)([O-])[O-])c2cc1C
- 2 x H(+) [hydron]: CHEBI:15378; formula H, charge 1; SMILES [H+]
Reaction SMILES (left to right): *O[C@H]1[C@@H](O)[C@H](*)O[C@@H]1COP(=O)([O-])O[C@H]1[C@@H](O)[C@H](N2C=NC3=C2N=CN=C3N)O[C@@H]1COP(=O)([O-])OP(=O)([O-])OC[C@@H](O)[C@@H](O)[C@@H](O)CN1C2=NC(=O)[N-]C(=O)C2=NC2=C1C=C(C)C(C)=C2.[H]O[H]>>*O[C@H]1[C@@H](O)[C@H](*)O[C@@H]1COP(=O)([O-])O[C@H]1[C@@H](O)[C@H](N2C=NC3=C2N=CN=C3N)O[C@@H]1COP(=O)([O-])[O-].CC1=C(C)C=C2C(=C1)/N=C1/C(=O)[N-]C(=O)N=C1N2C[C@H](O)[C@H](O)[C@H](O)COP(=O)([O-])[O-].[H+].[H+]
Status: approved, chemically balanced.

Enzymes curated in Swiss-Prot (10 proteins, 7 organisms):
- Homo sapiens (Human): NUDT2, Bis(5'-nucleosyl)-tetraphosphatase [asymmetrical] (P50583; physiological direction left-to-right; by similarity); NUDT16, U8 snoRNA-decapping enzyme (Q96DE0; physiological direction left-to-right; experimental; PMID:32432673)
- Bos taurus (Bovine): NUDT16, U8 snoRNA-decapping enzyme (A1A4Q9; physiological direction left-to-right; by similarity); NUDT2, Bis(5'-nucleosyl)-tetraphosphatase [asymmetrical] (Q29RJ1; physiological direction left-to-right; by similarity)
- Mus musculus (Mouse): Nudt2, Bis(5'-nucleosyl)-tetraphosphatase [asymmetrical] (P56380; physiological direction left-to-right; curator inference; PMID:32432673); Nudt16, U8 snoRNA-decapping enzyme (Q6P3D0; physiological direction left-to-right; by similarity)
- Ovis aries (Sheep): NUDT16, U8 snoRNA-decapping enzyme (Q2V8X7; physiological direction left-to-right; by similarity)
- Rattus norvegicus (Rat): Nudt2, Bis(5'-nucleosyl)-tetraphosphatase [asymmetrical] (Q6PEC0; physiological direction left-to-right; by similarity)
- Sus scrofa (Pig): NUDT2, Bis(5'-nucleosyl)-tetraphosphatase [asymmetrical] (P50584; physiological direction left-to-right; by similarity)
- Xenopus laevis (African clawed frog): nudt16, U8 snoRNA-decapping enzyme (Q6TEC1; physiological direction left-to-right; by similarity)

Literature: PMID:32432673
